# ADA2 regulon

Organism: Candida albicans SC5314
Source: YEASTRACT+
Targets: 136 genes: 0 with DNA binding evidence, 136 with expression evidence, 0 with both
Sign: positive means that the factor raises the gene's expression

Microarray analysis - WT vs TF Deletion (indirect evidence; PMID 22359502). Strain DAY185. Condition: Grown from overnight YPD cultures and inoculated into 50 ml Spider medium at OD 0.2 for 8 hours at 37°C with 220-rpm agitation. Transcription factor gene deletion. Genes positively regulated (72):
ADH1, ADH5, ALS3, ALS4, BCR1, C1_05160C_A, C1_11270W_A, C1_11850W_A, C2_07630C_A, C3_01540W_A, C3_06860C_A, C6_03370W_A, C7_01510W_A, CAT1, CDR1, CHK1, CHT2, CIT1, CRH11, DAK2, DDR48, ECE1, ECM33, EFG1, ERG1,
ERG3, FDH1, FGR41, FLO8, GLK1, HGT6, HWP1, HYR1, IFE2, IHD1, KIP4, KRE1, MAE1, PFK1, PFK2, PGA13, PGA23, PGA38, PGA4, PGA48, PGA52, PGA53, PGA54, PHR1, PIL1,
PIN3, PLB3, PLB4.5, RBT1, RCT1, RFG1, RHR2, RNR22, SAP5, SAP9, SOD5, SOD6, SSK1, SSR1, STF2, SUN41, TYE7, UGP1, UTR2, XYL2, YHB1, ZSF1

Microarray analysis - WT vs TF Deletion (indirect evidence; PMID 22359502). Strain DAY185. Condition: Grown from overnight YPD cultures and inoculated into 50 ml Spider medium at OD 0.2 for 8 hours at 37°C with 220-rpm agitation. Transcription factor gene deletion. Genes negatively regulated (64):
AGP2, ALS2, ALS5, ALS7, ALS9, AOX1, ARG81, ARO9, C2_08990C_A, C4_00680W_A, C4_00860C_A, C4_03130W_A, C4_04250W_A, C5_00040C_A, C6_04420W_A, CDR2, CRZ1, CZF1, DFG5, EAP1, ENA2, ENA21, EXG2, GCA2, GCN4,
GPD1, GPI2, GPI8, GSL1, HOG1, HSP90, HYR4, IFF4, IFF6, IRE1, MET10, MID1, MKC1, PES1, PGA1, PGA19, PGA27, PGA33, PGA41, PGA5, PGA55, PGA58, PGA62, PHR2, RBD1,
RLM1, SAP10, SMF3, SNF5, SPT14, SSK2, STP4, TOR1, TUP1, UPC2, VPS17, VPS28, YWP1, ZCF8

Systematic name: C1_10860C_A
Product: chromatin-binding transcription regulator
